RecQ-like helicases
Signalling relations curated in SPIKE. Organism: Homo sapiens.
In humans, defects in three RecQ family proteins, WRN, BLM, and RECQ4, are associated with rare autosomal-recessive disorders characterized by genomic instability and increased cancer susceptibility. Mutations in WRN, BLM, and RECQ4 give rise to the disorders Werner syndrome (WS),

Family with members: WRN, BLM, RECQL4, RECQL, RECQL5